Compound: 3-[(3aS,4S,5R,7aS)-5-Hydroxy-7a-methyl-1-oxooctahydro-1H-inden-4-yl]-3-oxopropanoyl-CoA
KEGG compound C23006

[Properties]
  Formula: C34H52N7O20P3S
  Exact mass: 1003.2201
  Mol weight: 1003.80

[Reactions]
  3-[(3aS,4S,5R,7aS)-5-Hydroxy-7a-methyl-1-oxooctahydro-1H-inden-4-yl]-3-hydroxypropanoyl-CoA <=> 3-[(3aS,4S,5R,7aS)-5-Hydroxy-7a-methyl-1-oxooctahydro-1H-inden-4-yl]-3-oxopropanoyl-CoA (R13478)
  3-[(3aS,4S,5R,7aS)-5-Hydroxy-7a-methyl-1-oxooctahydro-1H-inden-4-yl]-3-oxopropanoyl-CoA + CoA <=> (3aS,4S,5R,7aS)-5-Hydroxy-7a-methyl-1-oxooctahydro-1H-indene-4-carboxyl-CoA + Acetyl-CoA (R13479, EC 2.3.1.16)

[Pathways]
  Steroid degradation (map00984)
  Microbial metabolism in diverse environments (map01120)

[Cross-references]
  PubChem: 507530366
